Eicosanoid metabolism via cytochrome P450 monooxygenases pathway
Organism: Homo sapiens. WikiPathways WP4720.
This pathway was inferred from Mus musculus pathway [WP4349_106330.gpml] with a 64.0% conversion rate.
Classified as: eicosanoid signaling pathway via peroxisome proliferator-activated receptor gamma; cytochrome P450 monooxygenase mediated pathway of arachidonic acid metabolism; eicosanoid metabolic pathway

This pathway is inspired by the LIPID MAPS>Eicosanoids Pathway expended pathway display and extended with the bottom left side of Figure 1 from (Dennis and Norris (2015)). Eicosanoids are a large group of compounds metabolised from arachidonic acid (AA), either via cyclooxygenases (COX) WP4347, lipooxygenases(LOX) WP4348, or cytochrome P450 monooxygenases (CYP) WP4349.
This pathway visualizes the third route, via CYP.

Orange boxes represent peroxisome-proliferator activating receptors (PPARs) potentially activated by the eicosanoids.

Interactions:
- Arachidonic acid leads to 8,9-EpETrE (catalysed by (CYP2C8, CYP2C18))
- Arachidonic acid leads to 5,6-EpETrE (catalysed by (CYP2C8, CYP2C18))
- Arachidonic acid catalyses 11,12-EpETrE (catalysed by (CYP2C8, CYP2C18))
- Arachidonic acid leads to 14,15-EpETrE (catalysed by (CYP2C8, CYP2C18))
- Arachidonic acid leads to 16-HETE (catalysed by (CYP4A11, CYP4A22, CYP4F12, CYP4F2))
- Arachidonic acid leads to 17-HETE (catalysed by (CYP4A11, CYP4A22, CYP4F12, CYP4F2))
- Arachidonic acid leads to 18-HETE (catalysed by (CYP4A11, CYP4A22, CYP4F12, CYP4F2))
- Arachidonic acid leads to 19-HETE (catalysed by (CYP4A11, CYP4A22, CYP4F12, CYP4F2))
- Arachidonic acid leads to 20-HETE (catalysed by (CYP4A11, CYP4A22, CYP4F12, CYP4F2))
- 8,9-EpETrE leads to 8,9-DiHETrE (catalysed by EPHX2)
- 8,9-EpETrE stimulates (PPAR gamma (PPARG), PPARA) (PMID 26139350)
- 5,6-EpETrE leads to 5,6-DiHETrE (catalysed by EPHX2)
- 5,6-EpETrE stimulates (PPAR gamma (PPARG), PPARA) (PMID 26139350)
- 11,12-EpETrE leads to 11,12-DiHETrE (catalysed by EPHX2)
- 11,12-EpETrE stimulates (PPAR gamma (PPARG), PPARA) (PMID 26139350)
- 14,15-EpETrE leads to 14,15-DiHETrE (catalysed by EPHX2)
- 14,15-EpETrE stimulates (PPAR gamma (PPARG), PPARA) (PMID 26139350)

Genes and proteins (9): EPHX2, PPARG, CYP2C8, CYP2C18, CYP4A11, CYP4A22, CYP4F12, CYP4F2, PPARA

Metabolites: Arachidonic acid (LIPID MAPS LMFA01030001), 16-HETE (LIPID MAPS LMFA03090010), 17-HETE (LIPID MAPS LMFA03060091), 18-HETE (LIPID MAPS LMFA03060092), 19-HETE (LIPID MAPS LMFA03060106), 20-HETE (LIPID MAPS LMFA03060009), 5,6-EpETrE (LIPID MAPS LMFA03080002), 8,9-EpETrE (LIPID MAPS LMFA03080003), 11,12-EpETrE (LIPID MAPS LMFA03090010), 14,15-EpETrE (LIPID MAPS LMFA03080005), 5,6-DiHETrE (LIPID MAPS LMFA03050004), 8,9-DiHETrE (LIPID MAPS LMFA03050006), 11,12-DiHETrE (LIPID MAPS LMFA03050008), 14,15-DiHETrE (LIPID MAPS LMFA03050010)

Notes on components:
- PPAR gamma (PPARG): AKA Peroxisome proliferator-activated receptor gamma
- PPARA: AKA Peroxisome proliferator-activated receptor alpha
Literature for components:
- PPAR gamma (PPARG): PMID 26139350
- 16-HETE: PMID 26139350
- 17-HETE: PMID 26139350
- 18-HETE: PMID 26139350
- 19-HETE: PMID 26139350
- 20-HETE: PMID 26139350
- 5,6-EpETrE: PMID 26139350
- 8,9-EpETrE: PMID 26139350
- 11,12-EpETrE: PMID 26139350
- 14,15-EpETrE: PMID 26139350
- PPARA: PMID 26139350
References:
- Dennis EA et al. (2015) Eicosanoid storm in infection and inflammation. Nat Rev Immunol. PMID 26139350
- Dennis EA et al. (2010) A mouse macrophage lipidome. J Biol Chem. PMID 20923771